EC 2.7.7.59, [protein-PII] uridylyltransferase (SABIO-RK enzyme)
Other names: UTP:[protein-PII] uridylyltransferase; PII uridylyl-transferase; uridyl removing enzyme
Class: Transferases > Transferring phosphorous-containing groups > Nucleotidyltransferases

Reactions measured:
- UTP + [Protein-PII] <-> Diphosphate + Uridylyl-[protein-PII]
- CTP + [Protein-PII] <-> Diphosphate + Cytidyl-[protein-PII]
- ATP + [Protein-PII] <-> Diphosphate + Adenylyl-[protein-PII]
- GTP + [Protein-PII] <-> Diphosphate + Guanyl-[protein-PII]